Caption: Schematic of mechanism involved in SVs. a Causes of double-strand breaks (DSBs) include several factors including endogenous, exogenous, and programmed sources, and results in breakage of both phosphodiester DNA helix backbones. b DSB repair (DSBR) occurs through two major pathways: 1) non-homologous end joining (NHEJ), which occurs throughout the cell cycle; or 2) homologous recombination (HR), which occurs primarily in S and G2 phases of the cell cycle. In NHEJ, either classical NHEJ (c-NHEJ), where no resectioning has occurred, or alternative NHEJ (a-NHEJ), where minor resectioning has occurred, is employed. HR requires major resectioning and then can repair through single strand annealing (SSA) or form a D-loop which is rectified either by synthesis dependent strand annealing (SDSA) or the canonical HR pathway, which forms a double Holliday junction (dHJ) that can dissolve as a non-crossover event (NCO) or resolve through cleavage in either a NCO or a crossover (CO) event. c DSBR can result in no normal repair, where the original chromosomal architecture is intact or result in structural variants (SVs) that can have a combination of losses, gains and/or rearrangements
Paper: Mechanisms for Structural Variation in the Human Genome. Benjamin B. Currall, et al. Curr Genet Med Rep. ;1(2):81-90. PMC3665418, F1
Pathway figure: Schematic of mechanism involved in SVs
